EC 1.4.99.6: D-arginine dehydrogenase (BRENDA) (part 1 of 2)
Synonyms: D-alanine dehydrogenase, D-amino acid dehydrogenase, D-amino acid dehydrogenase DadA, DAADH, DAD, DadA, DADH, DauA, NADP+-dependent D-amino acid dehydrogenase
MetaCyc pathways: D-arginine degradation

Protein:
- Pseudomonas fluorescens, Pseudomonas aeruginosa, Ureibacillus thermosphaericus, Ureibacillus thermosphaericus A1 (NBRC 108682), Escherichia coli [Tsukada 1971, Tsukada 1966, Li 2009a, Akita 2014, Oliver 2013, Bardaweel 2011, Hodge-Hanson 2017]
- dadA (A3KEZ1); Helicobacter pylori, Helicobacter pylori NCTC 11637, Helicobacter pylori NCTC 11637 = CCUG 17874 = ATCC 43504 [Tanigawa 2010, Ye 2009]
- dadA1 (Q9HTQ0); Pseudomonas aeruginosa [He 2011]
- dauA (Q9HXE3); Pseudomonas aeruginosa, Pseudomonas aeruginosa DSM 22644 [Li 2009b, Ball 2015, Fu 2010, Yuan 2010, Fu 2011, Gannavaram 2014, Yuan 2011, Ouedraogo 2017a, Ouedraogo 2017b, Iyer 2021]

Natural substrates and products:
- D-alanine + H2O + FAD -> pyruvate + NH3 + FADH2 (D-amino acid dehydrogenase activity of broad substrate specificity); Pseudomonas aeruginosa [He 2011]
- D-Pro + H2O + coenzyme Q1 -> ? (D-Pro is the best substrate); Helicobacter pylori, Helicobacter pylori NCTC 11637 [Tanigawa 2010]

Substrates and products:
- no substrates: aspartae, glutamate; Pseudomonas aeruginosa, Pseudomonas aeruginosa DSM 22644 [Ouedraogo 2017b]
- (3S,3R)-2-oxo-3-methylvaleric acid + NH3 + NADPH + H+ -> D-isoleucine + H2O + NADP+ (product: yield of 45% after incubation for 1 h at 50 °C); Ureibacillus thermosphaericus, Ureibacillus thermosphaericus A1 (NBRC 108682) [Akita 2014]
- 2-oxo-3-methylbutyric acid + NH3 + NADPH + H+ -> D-valine + H2O + NADP+ (product: yield of 83% after incubation for 1 h at 50 °C); Ureibacillus thermosphaericus, Ureibacillus thermosphaericus A1 (NBRC 108682) [Akita 2014]
- 2-oxo-4-methylvaleric acid + NH3 + NADPH + H+ -> D-leucine + H2O + NADP+ (product: yield of 91% after incubation for 1 h at 50 °C); Ureibacillus thermosphaericus, Ureibacillus thermosphaericus A1 (NBRC 108682) [Akita 2014]
- D-Ala + H2O + oxidized 2,6-dichlorophenolindophenol -> pyruvate + NH3 + reduced 2,6-dichlorophenolindophenol; Escherichia coli [Bardaweel 2011]
- D-Ala + H2O + oxidized 2,6-dichlorophenolindophenol -> pyruvate + NH3 + reduced 2,6-dichlorophenolindophenol (36.8% activity compared to D-Pro); Helicobacter pylori, Helicobacter pylori NCTC 11637 [Tanigawa 2010]
- D-alanine + H2O + 2,6-dichlorophenolindophenol -> pyruvate + NH3 + reduced 2,6-dichlorophenolindophenol; Helicobacter pylori NCTC 11637 = CCUG 17874 = ATCC 43504 [Ye 2009]
- D-alanine + H2O + 2,6-dichlorophenolindophenol -> pyruvate + NH3 + reduced 2,6-dichlorophenolindophenol (low activity); Pseudomonas fluorescens [Tsukada 1971]
- D-alanine + H2O + FAD -> pyruvate + NH3 + FADH2 (the enzyme is an efficient D-amino acid dehydrogenase of broad substrate specificity); Pseudomonas aeruginosa [He 2011]
- D-alanine + H2O + methylene blue -> pyruvate + NH3 + reduced methylene blue (low activity); Pseudomonas fluorescens [Tsukada 1971]
- D-alanine + phenazine methosulfate + H2O -> pyruvate + NH3 + reduced phenazine methosulfate; Pseudomonas aeruginosa, Pseudomonas aeruginosa DSM 22644 [Ouedraogo 2017b]
- D-arginine + H2O + FAD -> 5-guanidino-2-oxopentanoate + NH3 + FADH2 (the enzyme is an efficient D-amino acid dehydrogenase of broad substrate specificity); Pseudomonas aeruginosa [He 2011]
- D-arginine + H2O + iodonitrotetrazolium chloride -> 5-guanidino-2-oxopentanoate + NH3 + reduced iodonitrotetrazolium chloride (D-arginine and D-lysine are the most effective substrates); Pseudomonas aeruginosa [Li 2009a]
- D-arginine + phenazine methosulfate + H2O -> 5-guanidino-2-oxopentanoate + NH3 + reduced phenazine methosulfate; Pseudomonas aeruginosa, Pseudomonas aeruginosa DSM 22644 [Ouedraogo 2017b]
- D-arginine + phenazine methosulfate + H2O -> 5-guanidino-2-oxopentanoate + NH3 + reduced phenazine methosulfate (product: overall reaction); Pseudomonas aeruginosa, Pseudomonas aeruginosa DSM 22644 [Ouedraogo 2017a]
- D-arginine + phenazine methosulfate -> 5-guanidino-2-oxopentanoate + NH3 + reduced phenazine methosulfate (fast substrate D-arginine leads to a dead-end complex of the reduced enzyme and the substrate at high concentrations of D-arginine yielding substrate inhibition, while the overall turnover is partially limited by the release of the iminoarginine product; product: overall reaction); Pseudomonas aeruginosa [Yuan 2010]
- D-arginine + phenazine methosulfate -> 5-guanidino-2-oxopentanoate + NH3 + reduced phenazine methosulfate (product: overall reaction); Pseudomonas aeruginosa [Ball 2015, Fu 2010, Gannavaram 2014]
- D-Asp + H2O + oxidized 2,6-dichlorophenolindophenol -> 2-oxobutanedioate + NH3 + reduced 2,6-dichlorophenolindophenol (0.8% activity compared to D-Pro); Helicobacter pylori, Helicobacter pylori NCTC 11637 [Tanigawa 2010]
- D-asparagine + H2O + 2,6-dichlorophenolindophenol -> 2-oxosuccinamic acid + NH3 + reduced 2,6-dichlorophenolindophenol; Pseudomonas fluorescens [Tsukada 1971]
- D-asparagine + H2O + methylene blue -> 2-oxosuccinamic acid + NH3 + reduced methylene blue; Pseudomonas fluorescens [Tsukada 1971]
- D-asparagine + phenazine methosulfate + H2O -> 2-oxobutanedioate + NH3 + reduced phenazine methosulfate; Pseudomonas aeruginosa, Pseudomonas aeruginosa DSM 22644 [Ouedraogo 2017b]
- D-cysteine + H2O + methylene blue -> 3-mercapto-2-oxopropanoate + NH3 + reduced methylene blue; Pseudomonas fluorescens [Tsukada 1971]
- D-cystine + H2O + methylene blue -> ? + NH3 + reduced methylene blue; Pseudomonas fluorescens [Tsukada 1971]
- D-Glu + H2O + oxidized 2,6-dichlorophenolindophenol -> 2-oxoglutarate + NH3 + reduced 2,6-dichlorophenolindophenol (1.0% activity compared to D-Pro); Helicobacter pylori, Helicobacter pylori NCTC 11637 [Tanigawa 2010]
- D-glutamine + phenazine methosulfate + H2O -> 5-amino-2,5-dioxopentanoate + NH3 + reduced phenazine methosulfate; Pseudomonas aeruginosa, Pseudomonas aeruginosa DSM 22644 [Ouedraogo 2017b]
- D-histidine + H2O + 2,6-dichlorophenolindophenol -> 3-(1H-imidazol-4-yl)-2-oxopropanoate + NH3 + reduced 2,6-dichlorophenolindophenol; Pseudomonas fluorescens [Tsukada 1971]
- D-histidine + H2O + FAD -> 3-(1H-imidazol-4-yl)-2-oxopropanoate + NH3 + FADH2 (the enzyme is an efficient D-amino acid dehydrogenase of broad substrate specificity); Pseudomonas aeruginosa [He 2011]
- D-histidine + H2O + iodonitrotetrazolium chloride -> 3-(1H-imidazol-4-yl)-2-oxopropanoate + NH3 + reduced iodonitrotetrazolium chloride; Pseudomonas aeruginosa [Li 2009a]
- D-histidine + H2O + methylene blue -> 3-(1H-imidazol-4-yl)-2-oxopropanoate + NH3 + reduced methylene blue; Pseudomonas fluorescens [Tsukada 1971]
- D-histidine + phenazine methosulfate + H2O -> 3-(1H-imidazol-4-yl)-2-oxopropanoate + NH3 + reduced phenazine methosulfate; Pseudomonas aeruginosa [Ouedraogo 2017b]
- D-histidine + phenazine methosulfate -> 3-(1H-imidazol-4-yl)-2-oxopropanoate + NH3 + reduced phenazine methosulfate (product: overall reaction); Pseudomonas aeruginosa [Fu 2010]
- D-histidine + phenazine methosulfate -> 3-(1H-imidazol-4-yl)-2-oxopropanoate + NH3 + reduced phenazine methosulfate (slow substrate, the initial Michaelis complex undergoes an isomerization involving multiple conformations that are not all equally catalytically competent for the subsequent oxidation reaction, while the overall turnover is at least partially limited by flavin reduction); Pseudomonas aeruginosa [Yuan 2010]
- D-isoleucine + H2O + 2,6-dichlorophenolindophenol -> 3-methyl-2-oxopropanoate + NH3 + reduced 2,6-dichlorophenolindophenol; Pseudomonas fluorescens [Tsukada 1971]
- D-isoleucine + H2O + methylene blue -> 3-methyl-2-oxopentanoate + NH3 + reduced methylene blue; Pseudomonas fluorescens [Tsukada 1971]
- D-isoleucine + phenazine methosulfate + H2O -> 3-methyl-2-oxopentanoate + NH3 + reduced phenazine methosulfate; Pseudomonas aeruginosa [Ouedraogo 2017b]
- D-kynurenine + H2O + 2,6-dichlorophenolindophenol -> 4-(2-aminophenyl)-2,4-dioxobutanoate + NH3 + reduced 2,6-dichlorophenolindophenol; Pseudomonas fluorescens [Tsukada 1971]
- D-kynurenine + H2O + methylene blue -> 4-(2-aminophenyl)-2,4-dioxobutanoate + NH3 + reduced methylene blue; Pseudomonas fluorescens [Tsukada 1971]
- D-leucine + H2O + 2,6-dichlorophenolindophenol -> 4-methyl-2-oxopentanoate + NH3 + reduced 2,6-dichlorophenolindophenol; Pseudomonas fluorescens [Tsukada 1971]
- D-leucine + H2O + methylene blue -> 4-methyl-2-oxopentanoate + NH3 + reduced methylene blue; Pseudomonas fluorescens [Tsukada 1971]
- D-leucine + phenazine methosulfate + H2O -> 4-methyl-2-oxopentanoate + NH3 + reduced phenazine methosulfate; Pseudomonas aeruginosa [Ouedraogo 2017b]
- D-leucine + phenazine methosulfate -> ? + NH3 + reduced phenazine methosulfate; Pseudomonas aeruginosa [Ball 2015]
- D-leucine + phenazine methosulfate -> ? + NH3 + reduced phenazine methosulfate (enzyme preferentially binds the zwitterionic form of the substrate. Isomerization of the Michaelis complex yields an enzyme-substrate complex competent for flavin reduction. Amine deprotonation triggers the oxidation reaction, with cleavage of the substrate NH and CH bonds occurring in an asynchronous fashion. Tyr53, on a mobile loop covering the active site, may participate in substrate binding and facilitate flavin reduction); Pseudomonas aeruginosa [Yuan 2011]
- D-leucine + phenazine methosulfate -> ? + NH3 + reduced phenazine methosulfate (product: overall reaction); Pseudomonas aeruginosa [Fu 2010]
- D-lysine + H2O + iodonitrotetrazolium chloride -> 7-amino-2-oxoheptanoic acid + NH3 + reduced iodonitrotetrazolium chloride (D-arginine and D-lysine are the most effective substrates); Pseudomonas aeruginosa [Li 2009a]
- D-lysine + phenazine methosulfate + H2O -> 7-amino-2-oxoheptanoic acid + NH3 + reduced phenazine methosulfate; Pseudomonas aeruginosa [Ouedraogo 2017b]
- D-lysine + phenazine methosulfate -> 6-amino-2-oxohexanoate + NH3 + reduced phenazine methosulfate; Pseudomonas aeruginosa [Ball 2015]
- D-lysine + phenazine methosulfate -> 6-amino-2-oxohexanoate + NH3 + reduced phenazine methosulfate (product: overall reaction); Pseudomonas aeruginosa [Fu 2010]
- D-Met + H2O + oxidized 2,6-dichlorophenolindophenol -> 4-methylsulfanyl-2-oxobutanoate + NH3 + reduced 2,6-dichlorophenolindophenol (0.8% activity compared to D-Pro); Helicobacter pylori, Helicobacter pylori NCTC 11637 [Tanigawa 2010]
- D-methionine + H2O + 2,6-dichlorophenolindophenol -> 4-methylsulfanyl-2-oxobutanoate + NH3 + reduced 2,6-dichlorophenolindophenol; Pseudomonas fluorescens [Tsukada 1971]
- D-methionine + H2O + iodonitrotetrazolium chloride -> 4-methylsulfanyl-2-oxobutanoate + NH3 + reduced iodonitrotetrazolium chloride; Pseudomonas aeruginosa [Li 2009a]
- D-methionine + phenazine methosulfate + H2O -> 4-methylsulfanyl-2-oxobutanoate + NH3 + reduced phenazine methosulfate; Pseudomonas aeruginosa [Ouedraogo 2017b]
- D-methionine + phenazine methosulfate -> 4-methylsulfanyl-2-oxobutanoate + NH3 + reduced phenazine methosulfate; Pseudomonas aeruginosa [Ball 2015]
- D-methionine + phenazine methosulfate -> 4-methylsulfanyl-2-oxobutanoate + NH3 + reduced phenazine methosulfate (product: overall reaction); Pseudomonas aeruginosa [Fu 2010]
- D-norleucine + H2O + 2,6-dichlorophenolindophenol -> 2-oxohexanoate + NH3 + reduced 2,6-dichlorophenolindophenol; Pseudomonas fluorescens [Tsukada 1971]
- D-norleucine + H2O + methylene blue -> 2-oxohexanoate + NH3 + reduced methylene blue; Pseudomonas fluorescens [Tsukada 1971]
- D-norvaline + H2O + methylene blue -> 2-oxopentanoate + NH3 + reduced methylene blue; Pseudomonas fluorescens [Tsukada 1971]
- D-ornithine + H2O + iodonitrotetrazolium chloride -> ? + NH3 + reduced iodonitrotetrazolium chloride; Pseudomonas aeruginosa [Li 2009a]
- D-Phe + H2O + oxidized 2,6-dichlorophenolindophenol -> phenylpyruvate + NH3 + reduced 2,6-dichlorophenolindophenol (19.8% activity compared to D-Pro); Helicobacter pylori [Tanigawa 2010]
- D-phenylalanine + H2O + 2,6-dichlorophenolindophenol -> phenylpyruvate + NH3 + reduced 2,6-dichlorophenolindophenol; Pseudomonas fluorescens, Helicobacter pylori NCTC 11637 = CCUG 17874 = ATCC 43504 [Tsukada 1971, Ye 2009]
- D-phenylalanine + H2O + FAD -> phenylpyruvate + NH3 + FADH2 (the enzyme is an efficient D-amino acid dehydrogenase of broad substrate specificity); Pseudomonas aeruginosa [He 2011]
- D-phenylalanine + H2O + iodonitrotetrazolium chloride -> phenylpyruvate + NH3 + reduced iodonitrotetrazolium chloride; Pseudomonas aeruginosa [Li 2009a]
- D-phenylalanine + H2O + methylene blue -> phenylpyruvate + NH3 + reduced methylene blue; Pseudomonas fluorescens [Tsukada 1971]
- D-phenylalanine + phenazine methosulfate + H2O -> 2-oxo-3-phenylpropanoate + NH3 + reduced phenazine methosulfate; Pseudomonas aeruginosa [Ouedraogo 2017b]
- D-phenylalanine + phenazine methosulfate -> 2-oxo-3-phenylpropanoate + NH3 + reduced phenazine methosulfate (product: overall reaction); Pseudomonas aeruginosa [Fu 2010]
- D-Pro + H2O + oxidized 2,6-dichlorophenolindophenol -> DELTA1-pyrroline-2-carboxylate + NH3 + reduced 2,6-dichlorophenolindophenol (100% activity); Helicobacter pylori [Tanigawa 2010]
- D-proline + H2O + 2,6-dichlorophenolindophenol -> DELTA1-pyrroline-2-carboxylate + NH3 + reduced 2,6-dichlorophenolindophenol; Helicobacter pylori NCTC 11637 = CCUG 17874 = ATCC 43504 [Ye 2009]
- D-proline + H2O + coenzyme Q1 -> DELTA1-pyrroline-2-carboxylate + NH3 + reduced coenzyme Q1; Helicobacter pylori NCTC 11637 = CCUG 17874 = ATCC 43504 [Ye 2009]
- D-proline + H2O + FAD -> 2-oxopentanoic acid + NH3 + FADH2 (the enzyme is an efficient D-amino acid dehydrogenase of broad substrate specificity); Pseudomonas aeruginosa [He 2011]
- D-proline + phenazine methosulfate + H2O -> DELTA1-pyrroline-2-carboxylate + NH3 + reduced phenazine methosulfate; Pseudomonas aeruginosa [Ouedraogo 2017b]
- D-Ser + H2O + oxidized 2,6-dichlorophenolindophenol -> 3-hydroxy-2-oxopropanoate + NH3 + reduced 2,6-dichlorophenolindophenol (6.7% activity compared to D-Pro); Helicobacter pylori [Tanigawa 2010]
- D-serine + H2O + 2,6-dichlorophenolindophenol -> 3-hydroxy-2-oxopropanoate + NH3 + reduced 2,6-dichlorophenolindophenol; Helicobacter pylori NCTC 11637 = CCUG 17874 = ATCC 43504 [Ye 2009]
- D-serine + H2O + 2,6-dichlorophenolindophenol -> 3-hydroxy-2-oxopropanoate + NH3 + reduced 2,6-dichlorophenolindophenol (low activity); Pseudomonas fluorescens [Tsukada 1971]
- D-serine + H2O + FAD -> 3-hydroxy-2-oxopropanoate + NH3 + FADH2 (the enzyme is an efficient D-amino acid dehydrogenase of broad substrate specificity); Pseudomonas aeruginosa [He 2011]
- D-serine + H2O + methylene blue -> 3-hydroxy-2-oxopropanoate + NH3 + reduced methylene blue (low activity); Pseudomonas fluorescens [Tsukada 1971]
- D-serine + phenazine methosulfate + H2O -> 3-hydroxy-2-oxopropanoate + NH3 + reduced phenazine methosulfate; Pseudomonas aeruginosa [Ouedraogo 2017b]
- D-threonine + H2O + 2,6-dichlorophenolindophenol -> 3-hydroxy-2-oxobutanoate + NH3 + reduced 2,6-dichlorophenolindophenol (low activity); Pseudomonas fluorescens [Tsukada 1971]
- D-threonine + H2O + FAD -> 3-hydroxy-2-oxobutanoate + NH3 + FADH2 (the enzyme is an efficient D-amino acid dehydrogenase of broad substrate specificity); Pseudomonas aeruginosa [He 2011]
- D-threonine + H2O + methylene blue -> 3-hydroxy-2-oxobutanoate + NH3 + reduced methylene blue (low activity); Pseudomonas fluorescens [Tsukada 1971]
- D-threonine + phenazine methosulfate + H2O -> 3-hydroxy-2-oxobutanoate + NH3 + reduced phenazine methosulfate; Pseudomonas aeruginosa [Ouedraogo 2017b]
- D-tryptophan + H2O + 2,6-dichlorophenolindophenol -> 3-indole-2-oxopropanoate + NH3 + reduced 2,6-dichlorophenolindophenol; Pseudomonas fluorescens [Tsukada 1971]
- D-tryptophan + H2O + methylene blue -> 3-indole-2-oxopropanoate + NH3 + reduced methylene blue; Pseudomonas fluorescens [Tsukada 1971]
- D-tryptophan + phenazine methosulfate + H2O -> 3-indole-2-oxopropanoate + NH3 + reduced phenazine methosulfate; Pseudomonas aeruginosa [Ouedraogo 2017b]
- D-tyrosine + H2O + 2,6-dichlorophenolindophenol -> 3-(4-hydroxyphenyl)-2-oxopropanoate + NH3 + reduced 2,6-dichlorophenolindophenol; Pseudomonas fluorescens [Tsukada 1971]
- D-tyrosine + H2O + FAD -> (4-hydroxyphenyl)pyruvate + NH3 + FADH2 (the enzyme is an efficient D-amino acid dehydrogenase of broad substrate specificity); Pseudomonas aeruginosa [He 2011]
- D-tyrosine + H2O + iodonitrotetrazolium chloride -> 3-(4-hydroxyphenyl)-2-oxopropanoate + NH3 + reduced iodonitrotetrazolium chloride; Pseudomonas aeruginosa [Li 2009a]
- D-tyrosine + H2O + methylene blue -> 3-(4-hydroxyphenyl)-2-oxopropanoate + NH3 + reduced methylene blue; Pseudomonas fluorescens [Tsukada 1971]
- D-tyrosine + phenazine methosulfate + H2O -> (4-hydroxyphenyl)pyruvate + NH3 + reduced phenazine methosulfate; Pseudomonas aeruginosa [Ouedraogo 2017b]
- D-tyrosine + phenazine methosulfate -> 3-(4-hydroxyphenyl)-2-oxopropanoate + NH3 + reduced phenazine methosulfate (product: overall reaction); Pseudomonas aeruginosa [Fu 2010]
- D-Val + H2O + oxidized 2,6-dichlorophenolindophenol -> 2-oxoisopentanoate + NH3 + reduced 2,6-dichlorophenolindophenol (0.8% activity compared to D-Pro); Helicobacter pylori [Tanigawa 2010]
- D-valine + H2O + 2,6-dichlorophenolindophenol -> 2-oxoisopentanoate + NH3 + reduced 2,6-dichlorophenolindophenol; Pseudomonas fluorescens [Tsukada 1971]
- D-valine + H2O + FAD -> 2-oxopentanoate + NH3 + FADH2 (the enzyme is an efficient D-amino acid dehydrogenase of broad substrate specificity); Pseudomonas aeruginosa [He 2011]
- D-valine + H2O + methylene blue -> 2-oxoisopentanoate + NH3 + reduced methylene blue; Pseudomonas fluorescens [Tsukada 1971]
- D-valine + phenazine methosulfate + H2O -> 2-oxopentanoate + NH3 + reduced phenazine methosulfate; Pseudomonas aeruginosa [Ouedraogo 2017b]
- L-Ala + H2O + oxidized 2,6-dichlorophenolindophenol -> ? (1.9% activity compared to D-Pro); Helicobacter pylori [Tanigawa 2010]
- L-Pro + H2O + oxidized 2,6-dichlorophenolindophenol -> ? (3.5% activity compared to D-Pro); Helicobacter pylori [Tanigawa 2010]

Cofactors:
- FAD; Pseudomonas fluorescens, Helicobacter pylori, Helicobacter pylori NCTC 11637 = CCUG 17874 = ATCC 43504, Pseudomonas aeruginosa [Tsukada 1971, Tanigawa 2010, Ye 2009, Li 2009a, He 2011]
- FAD (contains a noncovalently linked FAD); Pseudomonas aeruginosa [Ouedraogo 2017b]
- FAD (mutant Y249F protein shows both an active yellow FAD (Y249F-y) and an inactive chemically modified green 6-hydroxy-FAD cofactor. Variants show no differences in the overall protein structure and fold. Variant Y249F-y displays an alternative conformation for some active site residues and the flavin cofactor. Y249F-y with FAD samples a metastable conformational state, not available to the wild-type enzyme. The alternate conformation in the Y249F-y enzyme is responsible for the higher spin density at the C6 atom of flavin, consistent with the formation of 6-hydroxy-FAD); Pseudomonas aeruginosa [Iyer 2021]
- NADP+ (the yield is highest in the presence of 0.5 mM NADP+); Ureibacillus thermosphaericus [Akita 2014]
- NADPH (dependent on); Ureibacillus thermosphaericus [Akita 2014]

Metals and ions:
- not influenced by Mg2+ and Ca+; Helicobacter pylori [Tanigawa 2010]

Activators (+):
- histidine triad nucleotide binding protein 1 (catalytically active histidine triad nucleotide binding protein 1 is necessary for enzyme activity); Escherichia coli [Bardaweel 2011]

Inhibitors (-):
- not inhibited by EDTA; Helicobacter pylori [Tanigawa 2010]
- 2,6-dichlorophenolindophenol (inhibition of the dichlorophenolindophenol-specific enzyme at high concentrations); Pseudomonas fluorescens [Tsukada 1971]
- 4-hydroxybenzoic acid (21.4% residual activity at 0.1 mM); Helicobacter pylori [Tanigawa 2010]
- benzoate (2% residual activity at 0.1 mM); Helicobacter pylori [Tanigawa 2010]
- benzoic acid (0.1 mM, 98% inhibition); Helicobacter pylori NCTC 11637 = CCUG 17874 = ATCC 43504 [Ye 2009]
- D-Amino acids (various D-amino acids competitively inhibit D-kynurenine deamination); Pseudomonas fluorescens [Tsukada 1971]
- D-arginine (substrate inhibition); Pseudomonas aeruginosa [Li 2009a]
- D-Lysine (substrate inhibition); Pseudomonas aeruginosa [Li 2009a]
- iodoacetamide (0.1 mM, 65.8% inhibition); Helicobacter pylori NCTC 11637 = CCUG 17874 = ATCC 43504 [Ye 2009]
- iodoacetamide (34.2% residual activity at 0.1 mM); Helicobacter pylori [Tanigawa 2010]
- iodoacetate (0.1 mM, 61.8% inhibition); Helicobacter pylori NCTC 11637 = CCUG 17874 = ATCC 43504 [Ye 2009]
- iodoacetate (38.2% residual activity at 0.1 mM); Helicobacter pylori [Tanigawa 2010]
- p-chloromercuribenzoic acid (90% inhibition of the methylene blue specific, 70% inhibition of the dichlorophenolindophenol specific enzyme at 0.5 mM); Pseudomonas fluorescens [Tsukada 1971]
- p-hydroxymercuribenzoate (0.1 mM, 78.6% inhibition); Helicobacter pylori NCTC 11637 = CCUG 17874 = ATCC 43504 [Ye 2009]

Ki:
- 150 mM for D-Lysine; Pseudomonas aeruginosa [Li 2009a]
- 24.1 mM for D-arginine; Pseudomonas aeruginosa [Li 2009a]

KM:
- 0.008 mM for methylene blue (specific acceptor, cosubstrate: D-kynurenine); Pseudomonas fluorescens [Tsukada 1971]
- 0.0082 mM for coenzyme Q1 (in 50 mM sodium-phosphate buffer (pH 8.0), at 37°C); Helicobacter pylori [Tanigawa 2010]
- 0.0082 mM for D-proline (Vmax: 12.3 micromol/min/mg); Helicobacter pylori NCTC 11637 = CCUG 17874 = ATCC 43504 [Ye 2009]
- 0.06 mM for D-arginine (mutant Y249F, pH 8.7, 25°C); Pseudomonas aeruginosa [Gannavaram 2014]
- 0.06 mM for D-arginine (pH 8.7, 25°C); Pseudomonas aeruginosa [Fu 2010, Yuan 2010, Ouedraogo 2017b]
- 0.07 mM for 2,6-dichlorophenolindophenol (specific acceptor, cosubstrate: D-kynurenine); Pseudomonas fluorescens [Tsukada 1971]
- 0.08 mM for D-arginine; Pseudomonas aeruginosa [Li 2009a]
- 0.19 mM for D-Lysine; Pseudomonas aeruginosa [Li 2009a]
- 0.26 mM for D-Lysine (pH 8.7, 25°C); Pseudomonas aeruginosa [Fu 2010, Ouedraogo 2017b]
- 0.36 mM for D-arginine (mutant Y53F, pH 8.7, 25°C); Pseudomonas aeruginosa [Gannavaram 2014]
- 0.4 mM for D-tyrosine; Pseudomonas aeruginosa [Li 2009a]
- 0.45 mM for D-kynurenine (both methylene blue and 2,6-dichlorophenolindophenol specific enzymes); Pseudomonas fluorescens [Tsukada 1971]
- 0.46 mM for D-alanine (pH 8.7, 37°C); Pseudomonas aeruginosa [He 2011]
- 0.47 mM for D-tryptophan (both methylene blue and 2,6-dichlorophenolindophenol specific enzymes); Pseudomonas fluorescens [Tsukada 1971]
- 0.8 mM for D-tyrosine (pH 8.7, 25°C); Pseudomonas aeruginosa [Fu 2010, Ouedraogo 2017b]
- 0.81 mM for D-histidine (pH 8.7, 37°C); Pseudomonas aeruginosa [He 2011]
- 1.07 mM for D-phenylalanine (pH 8.7, 37°C); Pseudomonas aeruginosa [He 2011]
- 1.13 mM for D-phenylalanine; Pseudomonas aeruginosa [Li 2009a]
- 1.43 mM for D-methionine; Pseudomonas aeruginosa [Li 2009a]
- 1.48 mM for D-ornithine; Pseudomonas aeruginosa [Li 2009a]
- 1.65 mM for D-serine (pH 8.7, 37°C); Pseudomonas aeruginosa [He 2011]
- 1.78 mM for D-tyrosine (pH 8.7, 37°C); Pseudomonas aeruginosa [He 2011]
- 1.8 mM for D-leucine (wild-type, pH 6.0, 25°C); Pseudomonas aeruginosa [Ball 2015]
- 1.82 mM for D-proline (pH 8.7, 37°C); Pseudomonas aeruginosa [He 2011]
- 10 mM for D-methionine (pH 8.7, 25°C); Pseudomonas aeruginosa [Fu 2010, Ouedraogo 2017b]
- 11 mM for D-histidine (pH 8.7, 25°C); Pseudomonas aeruginosa [Fu 2010, Ouedraogo 2017b]
- 11 mM for D-phenylalanine (pH 8.7, 25°C); Pseudomonas aeruginosa [Fu 2010, Ouedraogo 2017b]
- 12 mM for D-leucine (pH 8.7, 25°C); Pseudomonas aeruginosa [Fu 2010, Ouedraogo 2017b]
- 2.47 mM for D-threonine (pH 8.7, 37°C); Pseudomonas aeruginosa [He 2011]
- 3.01 mM for D-valine (pH 8.7, 37°C); Pseudomonas aeruginosa [He 2011]
- 3.52 mM for D-histidine; Pseudomonas aeruginosa [Li 2009a]
- 32.3 mM for 2-oxo-4-methylvaleric acid (at pH 10.5 and 50°C); Ureibacillus thermosphaericus [Akita 2014]
- 4.6 mM for D-leucine (wild-type, pH 10.0, 25°C); Pseudomonas aeruginosa [Ball 2015]
- 40.2 mM for D-Pro (with Q1 as the electron acceptor, in 50 mM sodium-phosphate buffer (pH 8.0), at 37°C); Helicobacter pylori [Tanigawa 2010]
- 40.2 mM for D-proline (Vmax: 25 micromol/min/mg); Helicobacter pylori NCTC 11637 = CCUG 17874 = ATCC 43504 [Ye 2009]
- 5.37 mM for D-arginine (pH 8.7, 37°C); Pseudomonas aeruginosa [He 2011]
- 8.8 mM for D-histidine (pH 8.7, 25°C); Pseudomonas aeruginosa [Yuan 2010]

kcat:
- 0.061 s-1 for D-leucine (wild-type, pH 6.0, 25°C); Pseudomonas aeruginosa [Ball 2015]
- 0.68 s-1 for D-threonine (pH 8.7, 37°C); Pseudomonas aeruginosa [He 2011]
- 0.74 s-1 for D-alanine (pH 8.7, 37°C); Pseudomonas aeruginosa [He 2011]
- 0.78 s-1 for D-valine (pH 8.7, 37°C); Pseudomonas aeruginosa [He 2011]
- 0.8 s-1 for D-serine (pH 8.7, 37°C); Pseudomonas aeruginosa [He 2011]
- 0.84 s-1 for D-histidine (pH 8.7, 37°C); Pseudomonas aeruginosa [He 2011]
- 0.97 s-1 for D-proline (pH 8.7, 37°C); Pseudomonas aeruginosa [He 2011]
- 1.1 s-1 for D-phenylalanine (pH 8.7, 37°C); Pseudomonas aeruginosa [He 2011]
- 1.1 s-1 for D-tyrosine (pH 8.7, 37°C); Pseudomonas aeruginosa [He 2011]
- 1.27 s-1 for D-arginine (pH 8.7, 37°C); Pseudomonas aeruginosa [He 2011]
- 1.4 s-1 for D-arginine (mutant S45A, pH 5.5, 25°C); Pseudomonas aeruginosa [Ouedraogo 2017a]
- 11.1 s-1 for D-arginine; Pseudomonas aeruginosa [Li 2009a]
- 141 s-1 for D-Lysine (pH 8.7, 25°C); Pseudomonas aeruginosa [Fu 2010, Ouedraogo 2017b]
- 154 s-1 for D-methionine (pH 8.7, 25°C); Pseudomonas aeruginosa [Fu 2010, Ouedraogo 2017b]
- 160 s-1 for D-arginine (wild-type, pH-independent limiting value at high pH, pH not specified in the publication, temperature not specified in the publication); Pseudomonas aeruginosa [Ball 2015]
- 190 s-1 for D-methionine (wild-type, pH-independent limiting value at high pH, pH not specified in the publication, temperature not specified in the publication); Pseudomonas aeruginosa [Ball 2015]
- 204 s-1 for D-arginine (mutant Y249F, pH 8.7, 25°C); Pseudomonas aeruginosa [Gannavaram 2014]
- 204 s-1 for D-arginine (pH 8.7, 25°C); Pseudomonas aeruginosa [Fu 2010, Yuan 2010, Ouedraogo 2017b]
- 210 s-1 for D-arginine (mutant A46G, pH 10.0, 25°C); Pseudomonas aeruginosa [Ouedraogo 2017a]
- 23 s-1 for D-arginine (mutant A46G, pH 6.5, 25°C); Pseudomonas aeruginosa [Ouedraogo 2017a]
- 23 s-1 for D-tyrosine (pH 8.7, 25°C); Pseudomonas aeruginosa [Fu 2010, Ouedraogo 2017b]
- 290 s-1 for D-arginine (mutant S45A, pH 10.0, 25°C); Pseudomonas aeruginosa [Ouedraogo 2017a]
- 3.6 s-1 for D-histidine; Pseudomonas aeruginosa [Li 2009a]
- 3.6 s-1 for D-tyrosine; Pseudomonas aeruginosa [Li 2009a]
- 35 s-1 for D-histidine (pH 8.7, 25°C); Pseudomonas aeruginosa [Fu 2010, Yuan 2010, Ouedraogo 2017b]
- 420 s-1 for D-arginine (mutant Y53F, pH 8.7, 25°C); Pseudomonas aeruginosa [Gannavaram 2014]
- 5.3 s-1 for D-phenylalanine; Pseudomonas aeruginosa [Li 2009a]
- 55 s-1 for D-leucine (wild-type, pH 10.0, 25°C); Pseudomonas aeruginosa [Ball 2015]
- 550 s-1 for D-Lysine (wild-type, pH-independent limiting value at high pH, pH not specified in the publication, temperature not specified in the publication); Pseudomonas aeruginosa [Ball 2015]
- 5700 s-1 for 2-oxo-4-methylvaleric acid (at pH 10.5 and 50°C); Ureibacillus thermosphaericus [Akita 2014]
- 6.2 s-1 for D-ornithine; Pseudomonas aeruginosa [Li 2009a]
- 6.4 s-1 for D-leucine (pH 8.7, 25°C); Pseudomonas aeruginosa [Fu 2010, Ouedraogo 2017b]
- 6.8 s-1 for D-methionine; Pseudomonas aeruginosa [Li 2009a]
- 75 s-1 for D-phenylalanine (pH 8.7, 25°C); Pseudomonas aeruginosa [Fu 2010, Ouedraogo 2017b]
- 9.2 s-1 for D-Lysine; Pseudomonas aeruginosa [Li 2009a]

References:
[Tsukada 1971] Tsukada, K. D-Amino acid dehydrogenase (Pseudomonas fluorescens) (1971), Methods Enzymol., 17B, 623-624.
[Tsukada 1966] Tsukada, K. D-Amino acid dehydrogenases of Pseudomonas fluorescens (1966), J. Biol. Chem., 241, 4522-4528.
[Tanigawa 2010] Tanigawa, M.; Shinohara, T.; Saito, M.; Nishimura, K.; Hasegawa, Y.; Wakabayashi, S.; Ishizuka, M.; Nagata, Y.D D-Amino acid dehydrogenase from Helicobacter pylori NCTC 11637 (2010), Amino Acids, 38, 247-255.
[Ye 2009] Ye, W.; Huo, G.; Chen, J.; Liu, F.; Yin, J.; Yang, L.; Ma, X. Heterologous expression of the Bacillus subtilis (natto) alanine dehydrogenase in Escherichia coli and Lactococcus lactis (2009), Microbiol. Res., 165, 268-275.
[Li 2009a] Li, C.; Yao, X.; Lu, C.D. Regulation of the dauBAR Operon and Characterization of D-Amino Acid Dehydrogenase DauA in Arginine and Lysine Catabolism of Pseudomonas aeruginosa PAO1 (2009), Microbiology, 156, 60-71.
[Li 2009b] Li, C.; Lu, C.D. Arginine racemization by coupled catabolic and anabolic dehydrogenases (2009), Proc. Natl. Acad. Sci. USA, 106, 906-911.
[Akita 2014] Akita, H.; Suzuki, H.; Doi, K.; Ohshima, T. Efficient synthesis of D-branched-chain amino acids and their labeled compounds with stable isotopes using D-amino acid dehydrogenase (2014), Appl. Microbiol. Biotechnol., 98, 1135-1143.
[Oliver 2013] Oliver, K.E.; Silo-Suh, L. Impact of D-amino acid dehydrogenase on virulence factor production by a Pseudomonas aeruginosa (2013), Can. J. Microbiol., 59, 598-603.
[Bardaweel 2011] Bardaweel, S.; Ghosh, B.; Chou, T.F.; Sadowsky, M.J.; Wagner, C.R. E. coli histidine triad nucleotide binding protein 1 (ecHinT) is a catalytic regulator of D-alanine dehydrogenase (DadA) activity in vivo (2011), PLoS ONE, 6, e20897.
[Ball 2015] Ball, J.; Bui, Q.V.; Gannavaram, S.; Gadda, G. Importance of glutamate 87 and the substrate alpha-amine for the reaction catalyzed by D-arginine dehydrogenase (2015), Arch. Biochem. Biophys., 568, 56-63.
[Fu 2010] Fu, G.; Yuan, H.; Li, C.; Lu, C.D.; Gadda, G.; Weber, I.T. Conformational changes and substrate recognition in Pseudomonas aeruginosa D-arginine dehydrogenase (2010), Biochemistry, 49, 8535-8545.
[Yuan 2010] Yuan, H.; Fu, G.; Brooks, P.T.; Weber, I.; Gadda, G. Steady-state kinetic mechanism and reductive half-reaction of D-arginine dehydrogenase from Pseudomonas aeruginosa (2010), Biochemistry, 49, 9542-9550.
[Fu 2011] Fu, G.; Yuan, H.; Wang, S.; Gadda, G.; Weber, I.T. Atomic-resolution structure of an N5 flavin adduct in D-arginine dehydrogenase (2011), Biochemistry, 50, 6292-6294.
[Gannavaram 2014] Gannavaram, S.; Sirin, S.; Sherman, W.; Gadda, G. Mechanistic and computational studies of the reductive half-reaction of tyrosine to phenylalanine active site variants of D-arginine dehydrogenase (2014), Biochemistry, 53, 6574-6583.
[Yuan 2011] Yuan, H.; Xin, Y.; Hamelberg, D.; Gadda, G. Insights on the mechanism of amine oxidation catalyzed by D-arginine dehydrogenase through pH and kinetic isotope effects (2011), J. Am. Chem. Soc., 133, 18957-18965.
[Ouedraogo 2017a] Ouedraogo, D.; Souffrant, M.; Vasquez, S.; Hamelberg, D.; Gadda, G. Importance of loop L1 dynamics for substrate capture and catalysis in Pseudomonas aeruginosa D-arginine dehydrogenase (2017), Biochemistry, 56, 2477-2487.
[He 2011] He, W.; Li, C.; Lu, C.-D. Regulation and characterization of the dadRAX locus for D-amino acid catabolism in Pseudomonas aeruginosa PAO1 (2011), J. Bacteriol., 193, 2107-2115 .
[Hodge-Hanson 2017] Hodge-Hanson, K.M.; Downs, D.M. Members of the Rid protein family have broad imine deaminase activity and can accelerate the Pseudomonas aeruginosa D-arginine dehydrogenase (DauA) reaction in vitro (2017), PLoS ONE, 12, e0185544 .
[Ouedraogo 2017b] Ouedraogo, D.; Ball, J.; Iyer, A.; Reis, R.A.G.; Vodovoz, M.; Gadda, G. Amine oxidation by D-arginine dehydrogenase in Pseudomonas aeruginosa (2017), Arch. Biochem. Biophys., 632, 192-201 .
[Iyer 2021] Iyer, A.; Reis, R.A.G.; Gannavaram, S.; Momin, M.; Spring-Connell, A.M.; Orozco-Gonzalez, Y.; Agniswamy, J.; Hamelberg, D.; Weber, I.T.; Gozem, S.; Wang, S.; Germann, M.W.; Gadda, G. A single-point mutation in D-arginine dehydrogenase unlocks a transient conformational state resulting in altered cofactor reactivity (2021), Biochemistry, 60, 711-724 .